# AcnR regulon

Organism: Nakamurella multipartita DSM 44233
Source: RegPrecise 3
Regulator type: Transcription factor
Regulation mode: repressor
Size: 2 genes in 1 operons
Method: comparative genomics reconstruction; positions are relative to the first gene's start codon

Regulated operons:
- acnA-acnR. Site: CAGGACAAGCGTACTG at -158 (score 5.8). Genes: acnA (Namu_2293): Aconitate hydratase (EC 4.2.1.3); acnR (Namu_2292): Aconitase gene transcriptional regulator AcnR, TetR family.

Biological process: Tricarboxylic acid cycle
Effector: Citrate
Regulator family: TetR
Regulator locus tag: Namu_2292
Regulog: AcnR - Frankineae/Propionibacterineae/Pseudonocardiaceae
